Possible Homo sapiens genes, matched automatically to the figure's text: NDUFB10, YME1L1, AGT, OMA1

Caption: Schematic Representation of Pathogenic Signaling Associated with Disease-Associated Variants(A) Effect of MIA pathway defects on maturation of NDUFB10 associated with lactic acidosis and cardiomyopathy.(B) Deficient processing of YME1L1 by MPP upon import to the mitochondrial matrix causes defects in OPA1 cleavage, resulting in mitochondrial fragmentation and atrophy of optic nerves.(C) Combination of genetic variants weakening AGT peroxisomal targeting and protein folding together lead to inappropriate localization to the mitochondria, causing deficient glycoxylate metabolism, nephrocalcinosis, and renal failure. For each example, top panel indicates wild-type function, and bottom panel illustrates defect associated with mitochondrial import variant. For full description of the variants, see text.
Paper: Disease-Associated Genetic Variation in Human Mitochondrial Protein Import. Emmanuelle Nicolas, et al. Am J Hum Genet. 2019 May 2;104(5):784-801. PMC6506819, F3
Pathway figure: Disease-Associated Genetic Variation in Human Mitochondrial Protein Import
